RPS27 (Homo sapiens): relations recorded in PhosphoSitePlus

RPS27 has its phosphorylation controlled by CDK2 [PMID 18691976, 18847512, 19690332, 20068231, 20097925, 20562096 and 13 more]; MAPK14 [PMID 18691976, 18847512, 19690332, 20068231, 20097925, 20562096 and 13 more].